Reaction: Squalene <-> Diploptene (SABIO-RK)
Pathways: Sesquiterpenoid and triterpenoid biosynthesis; Ubiquinone and other terpenoid-quinone biosynthesis
KEGG Reaction: R07322
MetaNetX Reaction: MNXR146454
Rhea Reaction: 17640
MetaCyc Reaction: 5.4.99.17-RXN

Alicyclobacillus acidocaldarius: squalene---hopene cyclase (EC 5.4.99.17), shc (P33247). Source: Site-directed mutagenesis experiments on the putative deprotonation site of squalene-hopene cyclase from Alicyclobacillus acidocaldarius (PMID 15056909).
  Squalene => Diploptene; rate law Michaelis-Menten; recombinant; pH 6, 45 °C; concentration(unknown compound) 0.001 mg/ml, Km(Squalene) 1.62e-05 M, kcat/Km(Squalene) 5.317e+04 M^-1 s^-1, kcat 0.8633 s^-1
  Squalene => Diploptene